EC 3.2.1.14: chitinase (BRENDA) (part 6 of 18)
Reaction: Random hydrolysis of N-acetyl-beta-D-glucosaminide (1->4)-beta-linkages in chitin and chitodextrins

Nakamura, T.; Mine, S.; Hagihara, Y.; Ishikawa, K.; Uegaki, K. Structure of the catalytic domain of the hyperthermophilic chitinase from Pyrococcus furiosus (2007), Acta Crystallogr. Sect. F, 63, 7-11.
Organisms: Pyrococcus furiosus
Crystal structure: the crystal structure of the catalytic domain of a chitinase is determined at 1.5 A resolution
Names used: AD2PF-ChiA

Ooki, Y.; Kumemura, M.; Itoh, M.; Korenaga, T. Inhibitory analysis of the effect of polycyclic aromatic hydrocarbons on the activity of chitinase by means of liquid chromatography-mass spectrometry of chitin oligosaccharides (2007), Anal. Bioanal. Chem., 387, 2641-2644.
Organisms: Aeromonas hydrophila
Protein: subsp. anaerogenes A52
Inhibitors (-): benzo[a]pyrene (noncompetitive); benzo[e]pyrene (noncompetitive); benzo[k] fluoranthene (noncompetitive); perylene (noncompetitive)
IC50: 0.0014 mM for benzo[a]pyrene

Paoletti, M.G.; Norberto, L.; Damini, R.; Musumeci, S. Human gastric juice contains chitinase that can degrade chitin (2007), Ann. Nutr. Metab., 51, 244-251.
Organisms: Homo sapiens
Substrates and products: 4-methylumbelliferyl-beta-D-N,N'-diacetylchitobiose + H2O -> 4-methylumbelliferone + N,N'-diacetylchitobiose; fluorescein isothiocyanate chitin + H2O -> ?
Specific activity: AMCase activity is present in gastric juices of twenty of 25 Italian patients in a range of activity from 0.21 to 36.27 nmol/ml/h. In the remaining five of 25 gastric juices, AMCase activity is almost absent
Source tissue: gastric juice (AMCase activity is present in gastric juices of twenty of 25 Italian patients in a range of activity from 0.21 to 36.27 nmol/ml/h. In the remaining five of 25 gastric juices, AMCase activity is almost absent)
Names used: acidic mammalian chitinase; AMCase

Itoh, Y.; Watanabe, J.; Fukada, H.; Mizuno, R.; Kezuka, Y.; Nonaka, T.; Watanabe, T. Importance of Trp59 and Trp60 in chitin-binding, hydrolytic, and antifungal activities of Streptomyces griseus chitinase C (2006), Appl. Microbiol. Biotechnol., 72, 1176-1184.
Organisms: Streptomyces griseus
Substrates and products: colloidal chitin + H2O -> ?; glycol chitin + H2O -> ?; N,N',N'',N''',N''''-pentaacetylchitopentaose + H2O -> ?
Variants: W59A (mutation abolishes the binding activity of ChiC to colloidal chitin and decreases the hydrolytic activity toward colloidal chitin and glycol chitin. Interaction of ChBDChiC with oligosaccharide is eliminated by these mutations. Antifungal activity is drastically decreased); W59A/W60A (mutations abolish the binding activity of ChiC to colloidal chitin and decrease the hydrolytic activity toward colloidal chitin and glycol chitin. Interaction of ChBDChiC with oligosaccharide is eliminated by these mutations. Antifungal activity is drastically decreased); W60A (mutation abolishes the binding activity of ChiC to colloidal chitin and decreases the hydrolytic activity toward colloidal chitin and glycol chitin. Interaction of ChBDChiC with oligosaccharide is eliminated by these mutations. Antifungal activity is drastically decreased)
Names used: ChBDChiC; chitinase C

Morimoto, K.; Yoshimoto, M.; Karita, S.; Kimura, T.; Ohmiya, K.; Sakka, K. Characterization of the third chitinase Chi18C of Clostridium paraputrificum M-21 (2007), Appl. Microbiol. Biotechnol., 73, 1106-1113.
Organisms: Clostridium paraputrificum, Clostridium paraputrificum M-21
Protein: CP373A1_07585 (Q75ZW9) [Clostridium paraputrificum, Clostridium paraputrificum M-21]
Substrates and products: 4-methylumbelliferyl-beta-D-N,N',N''-triacetylchitotriose + H2O -> ? [Clostridium paraputrificum, Clostridium paraputrificum M-21]; chitin + H2O -> ? (active toward soluble and insoluble chitin preparations) [Clostridium paraputrificum, Clostridium paraputrificum M-21]; not active toward 4-methylumbelliferyl-N-acetylglucosamine or 4-methylumbelliferyl-beta-D-N-N'-diacetylchitobioside [Clostridium paraputrificum, Clostridium paraputrificum M-21]
KM: 0.00044 mM for 4-methylumbelliferyl-beta-D-N,N',N''-triacetylchitotriose [Clostridium paraputrificum]
Specific activity: 26.6 µmol/min/mg [Clostridium paraputrificum]
Localisation: extracellular [Clostridium paraputrificum]
Source tissue: culture medium (expression of chi18C is inducible with chitinous substrates) [Clostridium paraputrificum]
Subunits: x * 74651, calculated from sequence [Clostridium paraputrificum]
Molecular weight: 74651 Da (x * 74651, calculated from sequence) [Clostridium paraputrificum]
pH optimum: 6 [Clostridium paraputrificum]
Temperature optimum: 60 °C [Clostridium paraputrificum]
Names used: Chi18C [Clostridium paraputrificum]; chitinase 18C [Clostridium paraputrificum]

Park, S.K.; Kim, C.W.; Kim, H.; Jung, J.S.; Harman, G.E. Cloning and high-level production of a chitinase from Chromobacterium sp. and the role of conserved or nonconserved residues on its catalytic activity (2007), Appl. Microbiol. Biotechnol., 74, 791-804.
Organisms: Chromobacterium sp., Chromobacterium sp. C-61
Protein: chi54 (Q5MYT4) [Chromobacterium sp., Chromobacterium sp. C-61]
Substrates and products: 4-methylumbelliferyl-(GlcNAc) + H2O -> 4-methylumbelliferone + N-acetyl-D-glucosamine [Chromobacterium sp., Chromobacterium sp. C-61]; 4-methylumbelliferyl-N,N'-diacetylchitobiose + H2O -> ? [Chromobacterium sp., Chromobacterium sp. C-61]; chitin + H2O -> ? (colloidal chitin and crystal chitin) [Chromobacterium sp., Chromobacterium sp. C-61]
KM: 0.034 mM for 4-methylumbelliferyl-N,N'-diacetylchitobiose (pH 7.0, 37°C, mutant enzyme T218S) [Chromobacterium sp.]; 0.035 mM for 4-methylumbelliferyl-(GlcNAc) (pH 7.0, 37°C, mutant enzyme I270V) [Chromobacterium sp.]; 0.035 mM for 4-methylumbelliferyl-N,N'-diacetylchitobiose (pH 7.0, 37°C, mutant enzyme S497E) [Chromobacterium sp.]; 0.036 mM for 4-methylumbelliferyl-N,N'-diacetylchitobiose (pH 7.0, 37°C, wild-type enzyme) [Chromobacterium sp.]; 0.036 mM for 4-methylumbelliferyl-N,N'-diacetylchitobiose (pH 7.0, 37°C, mutant enzyme I270L) [Chromobacterium sp.]; 0.036 mM for 4-methylumbelliferyl-N,N'-diacetylchitobiose (pH 7.0, 37°C, mutant enzyme V493M) [Chromobacterium sp.]; 0.042 mM for 4-methylumbelliferyl-N,N'-diacetylchitobiose (pH 7.0, 37°C, mutant enzyme N401V) [Chromobacterium sp.]
kcat: 7 s-1 for 4-methylumbelliferyl-N,N'-diacetylchitobiose (pH 7.0, 37°C, mutant enzyme S497E) [Chromobacterium sp.]; 9 s-1 for 4-methylumbelliferyl-N,N'-diacetylchitobiose (pH 7.0, 37°C, mutant enzyme I270V) [Chromobacterium sp.]; 9 s-1 for 4-methylumbelliferyl-N,N'-diacetylchitobiose (pH 7.0, 37°C, mutant enzyme V493M) [Chromobacterium sp.]; 13 s-1 for 4-methylumbelliferyl-N,N'-diacetylchitobiose (pH 7.0, 37°C, mutant enzyme I270L) [Chromobacterium sp.]; 18 s-1 for 4-methylumbelliferyl-N,N'-diacetylchitobiose (pH 7.0, 37°C, wild-type enzyme) [Chromobacterium sp.]; 20 s-1 for 4-methylumbelliferyl-N,N'-diacetylchitobiose (pH 7.0, 37°C, mutant enzyme N401V) [Chromobacterium sp.]; 24 s-1 for 4-methylumbelliferyl-N,N'-diacetylchitobiose (pH 7.0, 37°C, mutant enzyme T218S) [Chromobacterium sp.]
Source tissue: culture supernatant [Chromobacterium sp.]
Variants: D271E (strain expressing the mutant enzyme is unable to clear colloidal chitin) [Chromobacterium sp.]; D271W (mutant enzyme shows 0.09% of the chitinolytic activity as compared to wild-type enzyme) [Chromobacterium sp.]; E273W (mutant enzyme shows 0.01% of the chitinolytic activity as compared to wild-type enzyme) [Chromobacterium sp.]; E273W (strain expressing the mutant enzyme is unable to clear colloidal chitin) [Chromobacterium sp.]; G215E (mutant enzyme shows 0.05% of the chitinolytic activity as compared to wild-type enzyme) [Chromobacterium sp.]; G215E (strain expressing the mutant enzyme is unable to clear colloidal chitin) [Chromobacterium sp.]; G216E (mutant enzyme shows 0.04% of the chitinolytic activity as compared to wild-type enzyme) [Chromobacterium sp.]; G216E (strain expressing the mutant enzyme is unable to clear colloidal chitin) [Chromobacterium sp.]; G403E (mutant enzyme shows 0.16% of the chitinolytic activity as compared to wild-type enzyme) [Chromobacterium sp.]; G403E (strain expressing the mutant enzyme is unable to clear colloidal chitin) [Chromobacterium sp.]; G492E (mutant enzyme shows 0.18% of the chitinolytic activity as compared to wild-type enzyme) [Chromobacterium sp.]; G492E (strain expressing the mutant enzyme is unable to clear colloidal chitin) [Chromobacterium sp.]; I270L (mutant enzyme shows 80% of the chitinolytic activity as compared to wild-type enzyme) [Chromobacterium sp.]; I270V (mutant enzyme shows 58% of the chitinolytic activity as compared to wild-type enzyme) [Chromobacterium sp.]; N401V (mutant enzyme shows 97% of the chitinolytic activity as compared to wild-type enzyme) [Chromobacterium sp.]; S213E (mutant enzyme shows 0.13% of the chitinolytic activity as compared to wild-type enzyme) [Chromobacterium sp.]; S213E (strain expressing the mutant enzyme is unable to clear colloidal chitin) [Chromobacterium sp.]; S497E (mutant enzyme shows 30% of the chitinolytic activity as compared to wild-type enzyme) [Chromobacterium sp.]; T218S (mutant enzyme shows 173% of the chitinolytic activity as compared to wild-type enzyme) [Chromobacterium sp.]; T218S (mutant has about 133% of the activity of the wild type, based on comparison of Kcat values) [Chromobacterium sp.]; V493M (mutant enzyme shows 48% of the chitinolytic activity as compared to wild-type enzyme) [Chromobacterium sp.]; W496E (mutant enzyme shows 0.75% of the chitinolytic activity as compared to wild-type enzyme) [Chromobacterium sp.]; W496E (strain expressing the mutant enzyme is unable to clear colloidal chitin) [Chromobacterium sp.]
Cloning: expression of wild-type enzyme and mutant enzymes in Escherichia coli [Chromobacterium sp.]
Names used: Chi54 [Chromobacterium sp.]

Chuang, H.H.; Lin, F.P. New role of C-terminal 30 amino acids on the insoluble chitin hydrolysis in actively engineered chitinase from Vibrio parahaemolyticus (2007), Appl. Microbiol. Biotechnol., 76, 123-133.
Organisms: Vibrio parahaemolyticus
Substrates and products: (GlcNAc)7 + H2O -> ?; 4-methylumbelliferyl-N,N',N''-triacetylchitotriose + H2O -> ?; 4-methylumbelliferyl-N,N'-diacetylchitobiose + H2O -> ?; alpha-chitin + H2O -> ?
Inhibitors (-): Co2+ (1 mM, 22% inhibition of VpChiA, 15% inhibition of mutant enzyme VpChiAG589); Cu2+ (1 mM, 38% inhibition of VpChiA, 81% inhibition of mutant enzyme VpChiAG589); EDTA (10 mM, 21% inhibition of VpChiA, 17% inhibition of mutant enzyme VpChiAG589); Fe2+ (1 mM, abolishes the activities of both VpChiA and mutant enzyme VpChiAG589); Fe3+ (1 mM, abolishes the activities of both VpChiA and mutant enzyme VpChiAG589); SDS (5%, abolishes the activities of both VpChiA and mutant enzyme VpChiAG589); Triton X-100 (5%, 31% inhibition of VpChiA and mutant enzyme VpChiAG589); Urea (4 mM, 96% inhibition of VpChiA and mutant enzyme VpChiAG589)
KM: 0.00144 mM for 4-methylumbelliferyl-N,N',N''-triacetylchitotriose (pH 7, 37°C, C-terminal truncated G589 mutant enzyme VpChiAG589); 0.00261 mM for 4-methylumbelliferyl-N,N',N''-triacetylchitotriose (pH 7, 37°C, VpChiA); 0.00775 mM for 4-methylumbelliferyl-N,N'-diacetylchitobiose (pH 7, 37°C, VpChiA); 0.01172 mM for 4-methylumbelliferyl-N,N'-diacetylchitobiose (pH 7, 37°C, C-terminal truncated G589 mutant enzyme VpChiAG589)
kcat: 0.52 s-1 for 4-methylumbelliferyl-N,N'-diacetylchitobiose (pH 7, 37°C, VpChiA); 0.833 s-1 for 4-methylumbelliferyl-N,N'-diacetylchitobiose (pH 7, 37°C, mutant enzyme VpChiAG589); 13.94 s-1 for 4-methylumbelliferyl-N,N'-diacetylchitobiose (pH 7, 37°C, VpChiA); 16.16 s-1 for 4-methylumbelliferyl-N,N'-diacetylchitobiose (pH 7, 37°C, mutant enzyme VpChiAG589); 21 s-1 for 4-methylumbelliferyl-N,N',N''-triacetylchitotriose (pH 7, 37°C, VpChiA); 68.87 s-1 for 4-methylumbelliferyl-N,N',N''-triacetylchitotriose (pH 7, 37°C, mutant enzyme VpChiAG589); 110.6 s-1 for 4-methylumbelliferyl-N,N',N''-triacetylchitotriose (pH 7, 37°C, VpChiA)
Variants: G598X (C-terminal truncated G589 mutantVpChiAG589 shows higher temperature stability than recombinant VpChiA. kcat for 4-methylumbelliferyl-N,N'-diacetylchitobiose is 1.16fold higher than wild-type value, kcat for 4-methylumbelliferyl-N,N',N''-triacetylchitotriose is 1.8fold lower than wild-type value)
pH optimum: 6 (substrate: 4-methylumbelliferyl-N,N'-diacetylchitobiose or 4-methylumbelliferyl-N,N',N''-triacetylchitotriose, VpChiA and C-terminal truncated G589 mutant enzyme VpChiAG589)
pH range: 5-8 (pH 5.0: about 90% of maximal activity, pH 8.0: about 60% of maximal activity, VpChiA and C-terminal truncated G589 mutant enzyme VpChiAG589)
Temperature optimum: 40 °C (substrate: 4-methylumbelliferyl-N,N'-diacetylchitobiose or 4-methylumbelliferyl-N,N',N''-triacetylchitotriose, VpChiA and C-terminal truncated G589 mutant enzyme VpChiAG589)
Temperature range: 25-50 °C (25°C: about 25% of maximal activity, VpChiA and C-terminal truncated G589 mutant enzyme VpChiAG589. 50°C: 70% of maximal activity, VpChiA. 90% of maximal activity, C-terminal truncated G589 mutant enzyme VpChiAG589)
Thermal stability: 50 °C (30 min, 25% loss of activity of VpChiA and 5% loss of activity of C-terminal truncated G589 mutant enzyme VpChiAG589); 80 °C (30 min, 55% loss of activity of VpChiA and 20% loss of activity of C-terminal truncated G589 mutant enzyme VpChiAG589); 90 °C (30 min, 70% loss of activity of VpChiA and 60% loss of activity of C-terminal truncated G589 mutant enzyme VpChiAG589)
Cloning: the recombinant VpChiA and its C-terminal truncated G589 mutantVpChiAG589 encoded in 1881 and 1791 bp DNA fragments, respectively, are expressed in Escherichia coli using the pET-20b(+) expression system
Names used: VpChiA

Honda, Y.; Taniguchi, H.; Kitaoka, M. A reducing-end-acting chitinase from Vibrio proteolyticus belonging to glycoside hydrolase family 19 (2008), Appl. Microbiol. Biotechnol., 78, 627-634.
Organisms: Vibrio proteolyticus
Protein: Q25BT4
Substrates and products: beta-chitin + H2O -> ? (weak activity); chitin + H2O -> ? (weak activity); ethylene glycol chitin + H2O -> ? (weak activity); no hydrolysis of p-nitrophenyl-N,N'-diacetylchitobiose, N,N'-diacetylchitobiose and N,N',N''-triacetylchitotriose. Activity with N,N',N'',N''',N''''-pentaacetylchitopentaose is 0.1% of the activity with N,N',N'',N''',N'''',N'''''-hexaacetylchitohexaose; N,N',N'',N''',N'''',N'''''-hexaacetylchitohexaose + H2O -> N,N'-diacetylchitobiose + N,N',N'',N''',N''''-pentaacetylchitopentaose; N,N',N'',N''',N''''-pentaacetylchitopentaose + H2O -> N,N'-diacetylchitobiose + N,N',N''-triacetylchitotriose (hydrolyzed at 27.8% of the activity with N,N',N'',N''',N'''',N'''''-hexaacetylchitohexaose. The initial alpha-anomer ratio of N,N',N'',N''',N''''-pentaacetylchitopentaose is 59%. After the hydrolysis of N,N',N'',N''',N''''-pentaacetylchitopentaose, only the alpha-anomer of N,N',N''-triacetylchitotriose is found after the reaction for 1 min)
Specific activity: 363.2 µmol/min/mg (substrate: N,N',N'',N''',N'''',N'''''-hexaacetylchitohexaose)
Subunits: monomer (1 * 60000, SDS-PAGE); monomer (1 * 60088, calculated from sequence)
Molecular weight: 60000 Da (1 * 60000, SDS-PAGE); 60088 Da (1 * 60088, calculated from sequence); 74000 Da (gel filtration)
pH optimum: 5.5-7
Temperature optimum: 40 °C
Crystal structure: expression in Escherichia coli
Purification: recombinant enzyme
Names used: Chi19

Shinya, T.; Hanai, K.; Galis, I.; Suzuki, K.; Matsuoka, K.; Matsuoka, H.; Saito, M. Characterization of NtChitIV, a class IV chitinase induced by beta-1,3-, 1,6-glucan elicitor from Alternaria alternata 102: Antagonistic effect of salicylic acid and methyl jasmonate on the induction of NtChitIV (2007), Biochem. Biophys. Res. Commun., 353, 311-317.
Organisms: Nicotiana tabacum
Protein: NtChitIV (A1IJ67)
Natural substrates and products: NtChitIV plays a role in defense response against pathogen infection
Post-translational modification: glycoprotein (NtChitIV might be modified by post-translational glycosylation because possible NNT and NLT N-glycosylation sites are found in NtChitIV)
Subunits: x * 29900, calculated from sequence
Molecular weight: 29900 Da (x * 29900, calculated from sequence)
pI: 4.8 (calculated from sequence)
Cloning: constructed chimeric genes by fusion of the deletion series of NtChitIV promoter to GFP reporter gene
Names used: NtChitIV

Suginta, W.; Songsiriritthigul, C.; Kobdaj, A.; Opassiri, R.; Svasti, J. Mutations of Trp275 and Trp397 altered the binding selectivity of Vibrio carchariae chitinase A (2007), Biochim. Biophys. Acta, 1770, 1151-1160.
Organisms: Vibrio harveyi
Substrates and products: chitin + H2O -> ?; N,N',N'',N''',N'''',N'''''-hexaacetylchitohexaose + H2O -> ? (the time course of hydrolysis exhibits distinct hydrolytic patterns between wild-type and mutants W275G and W397F. Wild-type enzyme initially hydrolyzes N,N',N'',N''',N'''',N'''''-hexaacetylchitohexaose to N,N',N'',N'''-tetraacetylchitotetraose and N,N'-diacetylchitobiose, and finally N,N'-diacetylchitobiose is formed as a major end product. W275G primarily creates N,N'-diacetylchitobiose to N,N',N'',N''',N''''-pentaacetylchitopentaose intermediates, and later N,N'-diacetylchitobiose and N,N',N''-triacetylchitotriose are formed as stable products. W397F initially produces (GlcNAc)1 to N,N',N'',N''',N''''-pentaacetylchitopentaose, and then the N,N',N''-triacetylchitotriose to N,N',N'',N''',N''''-pentaacetylchitopentaose are broken down to (GlcNAc)1 and N,N'-diacetylchitobiose end products); p-nitrophenyl-N,N'-diacetylchitobiose + H2O -> p-nitrophenol + N,N'-diacetylchitobiose
KM: 0.062 mM for p-nitrophenyl-N,N'-diacetylchitobiose (pH 5.0, 30°C, mutant enzyme W275G); 0.071 mM for p-nitrophenyl-N,N'-diacetylchitobiose (pH 5.0, 30°C, mutant enzyme D392N); 0.115 mM for p-nitrophenyl-N,N'-diacetylchitobiose (pH 5.0, 30°C, mutant enzyme Y171G); 0.278 mM for p-nitrophenyl-N,N'-diacetylchitobiose (pH 5.0, 30°C, mutant enzyme W168G); 0.288 mM for p-nitrophenyl-N,N'-diacetylchitobiose (pH 5.0, 30°C, wild-type enzyme); 0.315 mM for p-nitrophenyl-N,N'-diacetylchitobiose (pH 5.0, 30°C, mutant enzyme W397F)
kcat: 0.11 s-1 for p-nitrophenyl-N,N'-diacetylchitobiose (pH 5.0, 30°C, mutant enzyme W168G); 0.12 s-1 for p-nitrophenyl-N,N'-diacetylchitobiose (pH 5.0, 30°C, mutant enzyme W275G); 0.21 s-1 for p-nitrophenyl-N,N'-diacetylchitobiose (pH 5.0, 30°C, mutant enzyme Y171G); 0.31 s-1 for p-nitrophenyl-N,N'-diacetylchitobiose (pH 5.0, 30°C, mutant enzyme D392N); 2.15 s-1 for p-nitrophenyl-N,N'-diacetylchitobiose (pH 5.0, 30°C, wild-type enzyme); 2.59 s-1 for p-nitrophenyl-N,N'-diacetylchitobiose (pH 5.0, 30°C, mutant enzyme W397F)
Variants: D392N (mutation completely abolishes hydrolyzing activity against colloidal chitin and greatly reduces the hydrolyzing activity against the p-nitrophenyl-N,N'-diacetylchitobiose. Km-value for p-nitrophenyl-N,N'-diacetylchitobiose is 4fold lower than wild-type value, turnover-number is 6.9fold lower than wild-type value); W168G (mutation completely abolishes hydrolyzing activity against colloidal chitin and greatly reduces the hydrolyzing activity against the p-nitrophenyl-N,N'-diacetylchitobiose. Km-value for p-nitrophenyl-N,N'-diacetylchitobiose is nearly identical to wild-type value, turnover-number is 19.5fold lower than wild-type value); W275G (Km-value for p-nitrophenyl-N,N'-diacetylchitobiose is 4.6fold lower than wild-type value, turnover-number is 18fold lower than wild-type value); W397F (mutation enhances hydrolyzing activity towards p-nitrophenyl-N,N'-diacetylchitobiose to 142% and slightly increases activity towards colloidal chitin to 102.5%. Km-value for p-nitrophenyl-N,N'-diacetylchitobiose is 1.16fold higher than wild-type value, turnover-number is 1.2fold higher than wild-type value); W570G (mutation completely abolishes hydrolyzing activity against colloidal chitin and greatly reduces the hydrolyzing activity against the p-nitrophenyl-N,N'-diacetylchitobiose (5% of wild-type activity)); Y171G (mutation completely abolishes hydrolyzing activity against colloidal chitin and greatly reduces the hydrolyzing activity against the p-nitrophenyl-N,N'-diacetylchitobiose. Km-value for p-nitrophenyl-N,N'-diacetylchitobiose is 2.5fold lower than wild-type value, turnover-number is 9.7fold lower than wild-type value)
Names used: chitinase A

Itoi, S.; Kanomata, Y.; Koyama, Y.; Kadokura, K.; Uchida, S.; Nishio, T.; Oku, T.; Sugita, H. Identification of a novel endochitinase from a marine bacterium Vibrio proteolyticus strain No. 442 (2007), Biochim. Biophys. Acta, 1774, 1099-1107.
Organisms: Vibrio proteolyticus, Vibrio proteolyticus No. 442
Protein: chiA (A7M6A0) (precursor protein) [Vibrio proteolyticus, Vibrio proteolyticus No. 442]
Substrates and products: alpha-crystal chitin + H2O -> di-N-acetyl-chitobiose [Vibrio proteolyticus, Vibrio proteolyticus No. 442]; hexa-N-acetyl-chitohexaose + H2O -> di-N-acetyl-chitobiose + tri-N-acetyl-chitotriose (di-N-acetyl-chitobiose is the main product, production of a small amount of tri-N-acetyl-chitotriose) [Vibrio proteolyticus, Vibrio proteolyticus No. 442]
Specific activity: 0.2 µmol/min/mg [Vibrio proteolyticus]
Variants: deletion of the C-terimus of chitinase A results in about 95% decrease in the specific activity against colloidal and alpha-chitins [Vibrio proteolyticus]
Subunits: x * 87396, calculated from sequence [Vibrio proteolyticus]
Molecular weight: 87396 Da (x * 87396, calculated from sequence) [Vibrio proteolyticus]
Cloning: full-length and truncated chitinases are generated in Escherichia coli [Vibrio proteolyticus]
Purification: recombinant enzyme [Vibrio proteolyticus]
Names used: chitinase A [Vibrio proteolyticus]

Lee, Y.S.; Park, I.H.; Yoo, J.S.; Chung, S.Y.; Lee, Y.C.; Cho, Y.S.; Ahn, S.C.; Kim, C.M.; Choi, Y.L. Cloning, purification, and characterization of chitinase from Bacillus sp. DAU101 (2007), Biores. Technol., 98, 2734-2741.
Organisms: Bacillus sp. (in: Bacteria), Bacillus sp. (in: Bacteria) DAU101
Protein: chi (A0EQW8) [Bacillus sp. (in: Bacteria), Bacillus sp. (in: Bacteria) DAU101]
Substrates and products: chitin + H2O -> N,N'-diacetylchitobiose + ? [Bacillus sp. (in: Bacteria), Bacillus sp. (in: Bacteria) DAU101]; chitosan + H2O -> ? [Bacillus sp. (in: Bacteria), Bacillus sp. (in: Bacteria) DAU101]; the enzyme can not hydrolyze glycol chitin or glycol chitosan [Bacillus sp. (in: Bacteria), Bacillus sp. (in: Bacteria) DAU101]; N,N'-diacetylchitobiose + H2O -> N-acetylglucosamine [Bacillus sp. (in: Bacteria), Bacillus sp. (in: Bacteria) DAU101]
Metals and ions: Ba2+ (5 mM, 1.36fold increase in activity) [Bacillus sp. (in: Bacteria)]; Ca2+ (5 mM, 1.25fold increase in activity) [Bacillus sp. (in: Bacteria)]; Co2+ (5 mM, 1.43fold increase in activity) [Bacillus sp. (in: Bacteria)]; Li+ (5 mM, 1.2fold increase in activity) [Bacillus sp. (in: Bacteria)]; Mg2+ (5 mM, 1.24fold increase in activity) [Bacillus sp. (in: Bacteria)]
Inhibitors (-): Cu2+ (5 mM, 95% inhibition) [Bacillus sp. (in: Bacteria)]; EDTA (10 mM, 15% inhibition) [Bacillus sp. (in: Bacteria)]; Hg2+ (1 mM, complete inhibition) [Bacillus sp. (in: Bacteria)]; Zn2+ (5 mM, complete inhibition) [Bacillus sp. (in: Bacteria)]
pH optimum: 7.5 [Bacillus sp. (in: Bacteria)]
Temperature optimum: 60 °C [Bacillus sp. (in: Bacteria)]
Cloning: expression in Escherichia coli [Bacillus sp. (in: Bacteria)]
Purification: GST-fusion purification system [Bacillus sp. (in: Bacteria)]

Oku, T.; Ishikawa, K. Analysis of the hyperthermophilic chitinase from Pyrococcus furiosus: activity toward crystalline chitin (2006), Biosci. Biotechnol. Biochem., 70, 1696-1701.
Organisms: Pyrococcus furiosus
Substrates and products: chitin + H2O -> ? (recombinant enzyme hydrolyzes colloidal and crystalline chitins); chitinase is not important for the growth of Pyrococcus furiosus
Cloning: detection of two adjacent genes (PF1233 and PF1234) homologous to chitinase genes of Thermococcus kodakarensis in pyrococcus furiosus. In the cultured medium of Pyrococcus furiosus no chitinase is detected. On analysis of the structural gene of Pyrococcus furiosus, it appears that one nucleotide insertion in PF1234 causes a frame shift and separates a gene. By deletion of one nucleotide in PF1234, the best match is achieved between chitinases of Thermococcus kodakarensis and Pyrococcus furiosus. An artificial recombinant chitinase is constructed, exhibiting hydrolytic activity towards colloidal and crystalline chitins at high temperatures. Expression in Escherichia coli
Purification: recombinant enzyme

Lan, X.; Zhang, X.; Hu, J.; Shimosaka, M. Cloning, expression, and characterization of a chitinase from the chitinolytic bacterium Aeromonas hydrophila strain SUWA-9 (2006), Biosci. Biotechnol. Biochem., 70, 2437-2442.
Organisms: Aeromonas hydrophila, Aeromonas hydrophila SUWA-9
Protein: chiA (Q25BN2) [Aeromonas hydrophila, Aeromonas hydrophila SUWA-9]
Substrates and products: carboxymethyl cellulose + H2O -> ? (low efficiency) [Aeromonas hydrophila, Aeromonas hydrophila SUWA-9]; chitin + H2O -> ? (colloidal and powdered) [Aeromonas hydrophila, Aeromonas hydrophila SUWA-9]; chitosan + H2O -> ? [Aeromonas hydrophila, Aeromonas hydrophila SUWA-9]; glycol chitin + H2O -> ? (low efficiency) [Aeromonas hydrophila, Aeromonas hydrophila SUWA-9]; no hydrolysis of p-nitrophenyl-N,N'-diacetylchitobiose [Aeromonas hydrophila, Aeromonas hydrophila SUWA-9]; p-nitrophenyl-N,N',N'',N''',N''''-pentaacetylchitopentaose + H2O -> p-nitrophenol + N,N'-diacetylchitobiose + GlcNAc [Aeromonas hydrophila]; p-nitrophenyl-N,N',N'',N'''-tetraacetylchitotetraose + H2O -> p-nitrophenol + N,N'-diacetylchitobiose [Aeromonas hydrophila]; p-nitrophenyl-N,N',N''-triacetylchitotriose + H2O -> p-nitrophenol + N,N'-diacetylchitobiose + GlcNAc [Aeromonas hydrophila]
Source tissue: culture fluid (when cells are grown in the presence of colloidal chitin, a 60000 Da truncated form of ChiA, that has lost the C-terminal chitin-binding domain is secreted) [Aeromonas hydrophila]
Subunits: x * 91650, calculated from sequence [Aeromonas hydrophila]
Molecular weight: 91650 Da (x * 91650, calculated from sequence) [Aeromonas hydrophila]
pH optimum: 5-7.5 [Aeromonas hydrophila]
Temperature optimum: 42 °C [Aeromonas hydrophila]
Cloning: expression in Escherichia coli [Aeromonas hydrophila]
Purification: recombinant [Aeromonas hydrophila]
Names used: ChiA [Aeromonas hydrophila]

Matsumiya, M.; Arakane, Y.; Haga, A.; Muthukrishnan, S.; Kramer, K.J. Substrate specificity of chitinases from two species of fish, greenling, Hexagrammos otakii, and common mackerel, Scomber japonicus, and the insect, tobacco hornworm, Manduca sexta (2006), Biosci. Biotechnol. Biochem., 70, 971-979.
Organisms: Hexagrammos otakii, Manduca sexta, Scomber japonicus
Substrates and products: chitin + H2O -> ? [Scomber japonicus, Manduca sexta]; chitin + H2O -> ? (alpha-chitin and beta-chitin, isoenzyme HoChiA) [Hexagrammos otakii]; chitin + H2O -> ? (alpha-chitin and beta-chitin, isoenzyme HoChiB) [Hexagrammos otakii]; chitin + H2O -> ? (alpha-chitin and beta-chitin, isoenzyme HoChiC) [Hexagrammos otakii]; glycolchitin + H2O -> ? [Scomber japonicus]; glycolchitin + H2O -> ? (isoenzyme HoChiA) [Hexagrammos otakii]; glycolchitin + H2O -> ? (isoenzyme HoChiB) [Hexagrammos otakii]; glycolchitin + H2O -> ? (isoenzyme HoChiC) [Hexagrammos otakii]; no activity with p-nitrophenyl-(GlcNAc) [Scomber japonicus]; no activity with p-nitrophenyl-(GlcNAc), enzyme form MsChi386 [Manduca sexta]; no activity with p-nitrophenyl-(GlcNAc), enzyme form MsChi535 [Manduca sexta]; no activity with p-nitrophenyl-(GlcNAc), isoenzyme HoChiA [Hexagrammos otakii]; no activity with p-nitrophenyl-(GlcNAc), isoenzyme HoChiB [Hexagrammos otakii]; no activity with p-nitrophenyl-(GlcNAc), isoenzyme HoChiC [Hexagrammos otakii]; p-nitrophenyl beta-D-N',N'',N'''-triacetylchitotriose + H2O -> ? (13% of the activity with p-nitrophenyl-N,N'-diacetylchitobiose, enzyme form MsChi535) [Manduca sexta]; p-nitrophenyl beta-D-N',N'',N'''-triacetylchitotriose + H2O -> ? (27% of the activity with p-nitrophenyl-N,N'-diacetylchitobiose, enzyme form MsChi386) [Manduca sexta]; p-nitrophenyl beta-D-N',N'',N'''-triacetylchitotriose + H2O -> ? (30% of the activity with p-nitrophenyl-N,N'-diacetylchitobiose) [Scomber japonicus]; p-nitrophenyl beta-D-N',N'',N'''-triacetylchitotriose + H2O -> ? (isoenzyme HoChiA) [Hexagrammos otakii]; p-nitrophenyl beta-D-N',N'',N'''-triacetylchitotriose + H2O -> ? (low activity, isoenzyme HoChiB) [Hexagrammos otakii]; p-nitrophenyl beta-D-N',N'',N'''-triacetylchitotriose + H2O -> ? (low activity, isoenzyme HoChiC) [Hexagrammos otakii]; p-nitrophenyl-N,N'-diacetylchitobiose + H2O -> ? [Scomber japonicus]; p-nitrophenyl-N,N'-diacetylchitobiose + H2O -> ? (enzyme form MsChi386) [Manduca sexta]; p-nitrophenyl-N,N'-diacetylchitobiose + H2O -> ? (enzyme form MsChi535) [Manduca sexta]; p-nitrophenyl-N,N'-diacetylchitobiose + H2O -> ? (isoenzyme HoChiA) [Hexagrammos otakii]; p-nitrophenyl-N,N'-diacetylchitobiose + H2O -> ? (isoenzyme HoChiB) [Hexagrammos otakii]; p-nitrophenyl-N,N'-diacetylchitobiose + H2O -> ? (isoenzyme HoChiC) [Hexagrammos otakii]
KM: Km-value for glycolchitin is 0.182 mg/ml [Scomber japonicus]; Km-value for glycolchitin is 0.471 mg/ml, isoenzyme HoChiB [Hexagrammos otakii]; Km-value for glycolchitin is 0.494 mg/ml, isoenzyme HoChiC [Hexagrammos otakii]
kcat: 1.06 s-1 for glycolchitin (isoenzyme HoChiB) [Hexagrammos otakii]; 1.85 s-1 for glycolchitin (isoenzyme HoChiC) [Hexagrammos otakii]; 2.21 s-1 for glycolchitin (isoenzyme HoChiC) [Scomber japonicus]; 3.15 s-1 for glycolchitin (isoenzyme HoChiA) [Hexagrammos otakii]
Specific activity: 1.25 µmol/min/mg (isoenzyme HoChiB) [Hexagrammos otakii]; 1.25 µmol/min/mg (isoenzyme HoChiC) [Hexagrammos otakii]; 3.04 µmol/min/mg (isoenzyme HoChiA) [Hexagrammos otakii]
Source tissue: stomach (isoenzyme HoChiA) [Hexagrammos otakii]; stomach (isoenzyme HoChiB) [Hexagrammos otakii]; stomach (isoenzyme HoChiC) [Hexagrammos otakii]
Subunits: x * 47000, isoenzyme HoChiC, SDS-PAGE [Hexagrammos otakii]; x * 51000, isoenzyme HoChiB, SDS-PAGE [Hexagrammos otakii]; x * 62000, isoenzyme HoChiA, SDS-PAGE [Hexagrammos otakii]
Molecular weight: 47000 Da (x * 47000, isoenzyme HoChiC, SDS-PAGE) [Hexagrammos otakii]; 51000 Da (x * 51000, isoenzyme HoChiB, SDS-PAGE) [Hexagrammos otakii]; 62000 Da (x * 62000, isoenzyme HoChiA, SDS-PAGE) [Hexagrammos otakii]
pH optimum: 2 (the enzyme has highest activity around pH 2 and exhibits a second optimum at pH 8 with 35% of the maximal activity at pH 2, isoenzyme HoChiA) [Hexagrammos otakii]; 8 (isoenzyme HoChiB) [Hexagrammos otakii]; 8 (isoenzyme HoChiC) [Hexagrammos otakii]; 8 (the enzyme has highest activity around pH 2 and exhibits a second optimum at pH 8 with 35% of the maximal activity at pH 2, isoenzyme HoChiA) [Hexagrammos otakii]
pH range: 1-8 (pH 1.0: about 70% of maximal activity, pH 6.0: 15% of maximal activity, pH 8.0: about 35% of maximal activity) [Hexagrammos otakii]; 1-9 (HoChiB has more than 50% activity from pH 1 to 9, and the highest activity is at pH 8) [Hexagrammos otakii]; 1-9 (HoChiC has more than 50% activity from pH 1 to 9, and the highest activity was at pH 8) [Hexagrammos otakii]
Temperature optimum: 60 °C (isoenzyme HoChiA, substrate: glycolchitin) [Hexagrammos otakii]; 70 °C (isoenzyme HoChiB, substrate: glycolchitin) [Hexagrammos otakii]; 70 °C (isoenzyme HoChiC, substrate: glycolchitin) [Hexagrammos otakii]
Temperature range: 40-70 °C (40°C: about 30% of maximal activity, 70°C: about 60% of maximal activity, isoenzyme HoChiA, substrate: glycolchitin) [Hexagrammos otakii]; 50-80 °C (50°C: about 40% of maximal activity, 80°C: about 60% of maximal activity, isoenzyme HoChiB, substrate: glycolchitin) [Hexagrammos otakii]; 50-80 °C (50°C: about 40% of maximal activity, 80°C: about 70% of maximal activity, isoenzyme HoChiC, substrate: glycolchitin) [Hexagrammos otakii]
pI: 5.7 (isoelectric focusing, pH range of 3.5-9.5, isoenzyme HoChiA) [Hexagrammos otakii]; 7.6 (isoelectric focusing, pH range of 3.5-9.5, isoenzyme HoChiB) [Hexagrammos otakii]; 8.8 (isoelectric focusing, pH range of 3.59.5, isoenzyme HoChiC) [Hexagrammos otakii]
Purification: isoenzyme HoChiA [Hexagrammos otakii]; isoenzyme HoChiB [Hexagrammos otakii]; isoenzyme HoChiC [Hexagrammos otakii]
Names used: HoChiA [Hexagrammos otakii]; HoChiB [Hexagrammos otakii]; HoChiC [Hexagrammos otakii]; MsChi386 [Manduca sexta]; MsChi535 [Manduca sexta]; SjChi [Scomber japonicus]